One subsystem of OptFlux repository model iVW583, a genome-scale metabolic model of an organism that the file does not name: 17 reactions and 17 genes.

reaction | equation | compartment | EC | gene rule | PMID
Balhimycin synthesis | 4 MALCOA => 4 CO2 + 3 COA + DHPACOA | cytoplasm | - | DpgA_B_D | -
Balhimycin synthesis | DHPACOA + O2 => COA + DHPG | cytoplasm | - | DpgC | -
Balhimycin synthesis | DHPG + TYR => 4HPP + DPG | cytoplasm | 2.6.1.- | Pgat_2 | -
Balhimycin synthesis | 4HPP + O2 => CO2 + HMAND | cytoplasm | 1.13.11.27 | HmaS | -
Balhimycin synthesis | HMAND + NAD <=> HPGLY + NADH | cytoplasm | 1.-.-.- | HmO | -
Balhimycin synthesis | HPGLY + TYR => 4HPP + HPG | cytoplasm | 2.6.1.- | Pgat_1 | -
Balhimycin synthesis | ASN + 7 ATP + DPG + 2 HPG + 2 HTYR + LEU => 7 AMP + HEPTA + 7 PPI | cytoplasm | - | BpsA_B_C | -
Balhimycin synthesis | 2 CL + HEPTA => CLHEPTA | cytoplasm | - | BhaA | -
Balhimycin synthesis | 2 CLHEPTA + 3 O2 => 2 CCLHEPTA | cytoplasm | - | OxyB_A_C | -
Balhimycin synthesis | CCLHEPTA + SAM => METCCLHEPTA + SAH | cytoplasm | - | Bmt | -
Balhimycin synthesis | METCCLHEPTA + UDPG => GMETCCLHEPTA + UDP | cytoplasm | 2.-.-.- | BgtfB | -
Balhimycin synthesis | GMETCCLHEPTA + OXOVANC => BALCIN + DTDP | cytoplasm | - | BgtfA_C | -
Balhimycin synthesis | 2 ATP + O2 + 2 TYR => 2 AMP + 2 HTYR + 2 PPI | cytoplasm | - | Bhp_OxyD_BpsD | -
Balhimycin synthesis | DTDPDDGLC => DTDPPYRAN | cytoplasm | - | DvaA | -
Balhimycin synthesis | DTDPPYRAN + O2 <=> DTDPPYRANOSE + H2O2 | cytoplasm | - | DvaB | -
Balhimycin synthesis | DTDPPYRANOSE + SAM => DTDPMPYRANOSE + SAH | cytoplasm | - | DvaC | -
Balhimycin synthesis | DTDPMPYRANOSE => OXOVANC | cytoplasm | - | DvaD | -

Subsystem: Balhimycin Production